SynGO synapse annotation of Hnrnpd
GO-CAM causal activity model. Organism: Mus musculus.
Rationale: The supplemental table S1 contains proteins identified in the PSD preparation (Synaptic junctional protein preparation). For proteins coming from datasets derived from PSD (detergent-resistant synaptic junctions) preparations without defined selection / enrichment of the pre- or postsynaptic compartment we cannot assign these proteins to excitatory and/or inhibitory nor to the presynapse or / and postsynapse without further information.. Experimental description: Briefly adult mouse brains (2-16 months, 20 animals, 10 g wet weight) were homogenized ... p. 915

Annotated activities:
1. activity of Hnrnpd [cell fractionation, mass spectrometry: PMID 16452087]
   occurs in: synapse (part of brain) [PMID 16452087]

Gene products: Hnrnpd